One subsystem of iEC1349_Crooks, a genome-scale metabolic model of Escherichia coli ATCC 8739: 319 reactions and 240 genes (part 2 of 2).
The model file names no subsystems; reactions are grouped by the subsystem or pathway that their identifiers have in BiGG, VMH, KEGG or MetaCyc, so a group may be only a fragment of its pathway.

- Methanol [periplasm] ⇌ Methanol [cytosol]. Methanol reversible transport via diffusion (periplasm), spontaneous (no gene).
- 2 H+ [periplasm] + D-Malate [periplasm] → 2 H+ [cytosol] + D-Malate [cytosol]. D-Malate transport via proton symport (2 H) (periplasm), encoded by ECOLC_RS00990.
- ATP [cytosol] + H2O [cytosol] + L-Methionine Sulfoxide [periplasm] → ADP [cytosol] + H+ [cytosol] + L-Methionine Sulfoxide [cytosol] + Phosphate [cytosol]. L-methionine S-oxide transport via ABC system (periplasm), no gene assigned.
- ATP [cytosol] + H2O [cytosol] + L-methionine-R-sulfoxide [periplasm] → ADP [cytosol] + H+ [cytosol] + L-methionine-R-sulfoxide [cytosol] + Phosphate [cytosol]. L-methionine R-oxide transport via ABC system (periplasm), no gene assigned.
- D-Mannose 6-phosphate [periplasm] + 2 Phosphate [cytosol] → D-Mannose 6-phosphate [cytosol] + 2 Phosphate [periplasm]. Mannose-6-phosphate transport via phosphate antiport (periplasm), encoded by ECOLC_RS00185.
- Maltose [periplasm] + Phosphoenolpyruvate [cytosol] → Maltose 6'-phosphate [cytosol] + Pyruvate [cytosol]. Maltose transport via PEP:Pyr PTS (periplasm), encoded by ECOLC_RS06760 and ECOLC_RS00105 and ECOLC_RS06770 and ECOLC_RS06765.
- Fructoselysine [periplasm] + H+ [periplasm] → Fructoselysine [cytosol] + H+ [cytosol]. Fructoselysine transport via proton symport (periplasm), encoded by frlA.
- H+ [periplasm] + Manganese [periplasm] → H+ [cytosol] + Manganese [cytosol]. Manganese (Mn+2) transport in via proton symport (periplasm), encoded by ECOLC_RS06875.
- L-Fucose [periplasm] + H+ [periplasm] ⇌ L-Fucose [cytosol] + H+ [cytosol]. L-fucose transport via proton symport (periplasm), encoded by ECOLC_RS04875.
- Nicotinate [periplasm] → Nicotinate [cytosol]. Nicotinic acid uptake (periplasm), no gene assigned.
- Fumarate [periplasm] + 3 H+ [periplasm] → Fumarate [cytosol] + 3 H+ [cytosol]. Fumarate transport via proton symport (3 H) (periplasm), encoded by ECOLC_RS20830 or ECOLC_RS21000 or ECOLC_RS16275.
- ATP [cytosol] + H2O [cytosol] + Methanesulfonate [periplasm] → ADP [cytosol] + H+ [cytosol] + Methanesulfonate [cytosol] + Phosphate [cytosol]. Methanesulfonate transport via ABC system (periplasm), encoded by ECOLC_RS14295 and ECOLC_RS14310 and ssuC.
- ATP [cytosol] + H2O [cytosol] + D-Methionine [periplasm] → ADP [cytosol] + H+ [cytosol] + D-Methionine [cytosol] + Phosphate [cytosol]. D-methionine transport via ABC system (periplasm), encoded by ECOLC_RS18610 and ECOLC_RS18605 and metQ.
- ATP [cytosol] + H2O [cytosol] + L-Methionine [periplasm] → ADP [cytosol] + H+ [cytosol] + L-Methionine [cytosol] + Phosphate [cytosol]. L-methionine transport via ABC system (periplasm), encoded by ECOLC_RS18610 and ECOLC_RS18605 and metQ.
- ATP [cytosol] + H2O [cytosol] + 1,2-ditetradec-7-enoyl-sn-glycerol 3-phosphate [cytosol] → ADP [cytosol] + H+ [cytosol] + 1,2-ditetradec-7-enoyl-sn-glycerol 3-phosphate [periplasm] + Phosphate [cytosol]. Phosphatidate transport via ABC system (n-C14:1, periplasm), encoded by ECOLC_RS14410.
- H2O [cytosol] + NMN [periplasm] → H+ [cytosol] + Nicotinamide [cytosol] + Alpha-D-Ribose 5-phosphate [cytosol]. NMN transport via NMN glycohydrolase (periplasm) (EC 3.2.2.14), no gene assigned.
- 2 H+ [periplasm] + Orotate [periplasm] → 2 H+ [cytosol] + Orotate [cytosol]. Orotate transport via proton symport (2 H) (periplasm), encoded by ECOLC_RS00990.
- ATP [cytosol] + H2O [cytosol] + 1,2-didodecanoyl-sn-glycerol 3-phosphate [cytosol] → ADP [cytosol] + H+ [cytosol] + 1,2-didodecanoyl-sn-glycerol 3-phosphate [periplasm] + Phosphate [cytosol]. Phosphatidate transport via ABC system (n-C12:0, periplasm), encoded by ECOLC_RS14410.
- ATP [cytosol] + H2O [cytosol] + 1,2-ditetradecanoyl-sn-glycerol 3-phosphate [cytosol] → ADP [cytosol] + H+ [cytosol] + 1,2-ditetradecanoyl-sn-glycerol 3-phosphate [periplasm] + Phosphate [cytosol]. Phosphatidate transport via ABC system (n-C14:0, periplasm), encoded by ECOLC_RS14410.
- H+ [periplasm] + Phenylacetaldehyde [periplasm] ⇌ H+ [cytosol] + Phenylacetaldehyde [cytosol]. Phenylacetaldehyde reversible transport via proton symport (periplasm), no gene assigned.
- ATP [cytosol] + H2O [cytosol] + 1,2-dihexadecanoyl-sn-glycerol 3-phosphate [cytosol] → ADP [cytosol] + H+ [cytosol] + 1,2-dihexadecanoyl-sn-glycerol 3-phosphate [periplasm] + Phosphate [cytosol]. Phosphatidate transport via ABC system (n-C16:0, periplasm), encoded by ECOLC_RS14410.
- ATP [cytosol] + H2O [cytosol] + 1,2-dihexadec-9-enoyl-sn-glycerol 3-phosphate [cytosol] → ADP [cytosol] + H+ [cytosol] + 1,2-dihexadec-9-enoyl-sn-glycerol 3-phosphate [periplasm] + Phosphate [cytosol]. Phosphatidate transport via ABC system (n-C16:1, periplasm), encoded by ECOLC_RS14410.
- ATP [cytosol] + H2O [cytosol] + 1,2-dioctadecanoyl-sn-glycerol 3-phosphate [cytosol] → ADP [cytosol] + H+ [cytosol] + 1,2-dioctadecanoyl-sn-glycerol 3-phosphate [periplasm] + Phosphate [cytosol]. Phosphatidate transport via ABC system (n-C18:0, periplasm), encoded by ECOLC_RS14410.
- Propanal [cytosol] ⇌ Propanal [periplasm]. Propanal transport via channel (periplasm), no gene assigned.
- H+ [periplasm] + L-Phenylalanine [periplasm] ⇌ H+ [cytosol] + L-Phenylalanine [cytosol]. L-phenylalanine reversible transport via proton symport (periplasm), encoded by ECOLC_RS11700 or ECOLC_RS19045 or ECOLC_RS16520.
- ATP [cytosol] + H2O [cytosol] + Protoheme [cytosol] → ADP [cytosol] + H+ [cytosol] + Protoheme [periplasm] + Phosphate [cytosol]. Protoheme transport via ABC system (periplasm) (EC 3.6.3.41), encoded by ECOLC_RS07760 and ECOLC_RS07765 and ECOLC_RS07770 and ECOLC_RS07775 and ECOLC_RS07780.
- ATP [cytosol] + H2O [cytosol] + L-Prolinylglycine [periplasm] → ADP [cytosol] + H+ [cytosol] + Phosphate [cytosol] + L-Prolinylglycine [cytosol]. L-Prolinylglycine (Pro-Gly) transport via ABC system (periplasm), encoded by ECOLC_RS00895 and ECOLC_RS00905 and ECOLC_RS00910 and ECOLC_RS00915 and dppF.
- NMN [periplasm] → NMN [cytosol]. NMN permease (periplasm), encoded by ECOLC_RS15605.
- Sodium [periplasm] + L-Proline [periplasm] → Sodium [cytosol] + L-Proline [cytosol]. Na+/Proline-L symporter (periplasm), encoded by ECOLC_RS13860.
- H+ [periplasm] + L-Proline [periplasm] ⇌ H+ [cytosol] + L-Proline [cytosol]. L-proline reversible transport via proton symport (periplasm), encoded by ECOLC_RS21070.
- H+ [periplasm] + Psicoselysine [periplasm] → H+ [cytosol] + Psicoselysine [cytosol]. Psicoselysine transport via proton symport (periplasm), encoded by frlA.
- ATP [cytosol] + H2O [cytosol] + L-Proline [periplasm] → ADP [cytosol] + H+ [cytosol] + Phosphate [cytosol] + L-Proline [cytosol]. L-proline transport via ABC system (periplasm), encoded by ECOLC_RS05505 and ECOLC_RS05500 and ECOLC_RS05495.
- Sodium [periplasm] + Propionate (n-C3:0) [periplasm] → Sodium [cytosol] + Propionate (n-C3:0) [cytosol]. Na+/Propionate symporter (periplasm), encoded by ECOLC_RS13860.
- Pyridoxamine [periplasm] → Pyridoxamine [cytosol]. Pyridoxamine import, no gene assigned.
- Pyridoxine [periplasm] → Pyridoxine [cytosol]. Pyridoxine import, no gene assigned.
- Pyridoxal [periplasm] → Pyridoxal [cytosol]. Pyridoxal import, no gene assigned.
- Quinate [periplasm] ⇌ Quinate [cytosol]. Quinate transport (periplasm), no gene assigned.
- Sodium [periplasm] + (R)-Pantothenate [periplasm] → Sodium [cytosol] + (R)-Pantothenate [cytosol]. Pantothenate sodium symporter (periplasm), encoded by ECOLC_RS02390.
- ATP [cytosol] + H2O [cytosol] + D-Ribose [periplasm] → ADP [cytosol] + H+ [cytosol] + Phosphate [cytosol] + D-Ribose [cytosol]. D-ribose transport via ABC system (periplasm) (EC 3.6.3.17), encoded by (ECOLC_RS20330 and ECOLC_RS20345 and ECOLC_RS20340 and ECOLC_RS20335) or (ECOLC_RS22935 and ECOLC_RS22925 and ECOLC_RS22930 and ECOLC_RS22940) or (ECOLC_RS21185 and ECOLC_RS21180 and ECOLC_RS21190).
- H+ [periplasm] + Phenylpropanoate [periplasm] ⇌ H+ [cytosol] + Phenylpropanoate [cytosol]. 3-phenylpropionate transport via proton symport, reversible (periplasm), encoded by ECOLC_RS06140.
- Phosphoenolpyruvate [cytosol] + D-Sorbitol [periplasm] → Pyruvate [cytosol] + D-Sorbitol 6-phosphate [cytosol]. D-sorbitol transport via PEP:Pyr PTS (periplasm), encoded by ECOLC_RS06770 and ECOLC_RS06765 and srlA and ECOLC_RS05370 and srlE.
- H+ [periplasm] + Putrescine [periplasm] → H+ [cytosol] + Putrescine [cytosol]. Putrescine transport in via proton symport, encoded by ECOLC_RS12470 or ECOLC_RS15930.
- Ornithine [cytosol] + Putrescine [periplasm] ⇌ Ornithine [periplasm] + Putrescine [cytosol]. Putrescine/ornithine antiporter (periplasm), encoded by ECOLC_RS15930.
- L-Arginine [periplasm] + Ornithine [cytosol] ⇌ L-Arginine [cytosol] + Ornithine [periplasm]. Arginine/ornithine antiporter (periplasm), encoded by ECOLC_RS10875.
- Agmatine [cytosol] + L-Arginine [periplasm] ⇌ Agmatine [periplasm] + L-Arginine [cytosol]. Arginine/agmatine antiport (periplasm), encoded by ECOLC_RS21045.
- L-Arginine [cytosol] + H+ [periplasm] → L-Arginine [periplasm] + H+ [cytosol]. L-arginine transport out via proton antiport (cytoplasm to periplasm), encoded by ECOLC_RS04195.
- L-Arginine [periplasm] + ATP [cytosol] + H2O [cytosol] → ADP [cytosol] + L-Arginine [cytosol] + H+ [cytosol] + Phosphate [cytosol]. L-arginine transport via ABC system (periplasm) (EC 3.6.3.21), encoded by (ECOLC_RS07210 and ECOLC_RS07225 and ECOLC_RS07230 and ECOLC_RS07220) or (ECOLC_RS14680 and ECOLC_RS14695 and artM and ECOLC_RS14675 and ECOLC_RS14685).
- ATP [cytosol] + H2O [cytosol] + Ornithine [periplasm] → ADP [cytosol] + H+ [cytosol] + Ornithine [cytosol] + Phosphate [cytosol]. Ornithine transport via ABC system (periplasm) (EC 3.6.3.21), encoded by ECOLC_RS07210 and ECOLC_RS07225 and ECOLC_RS07230 and ECOLC_RS07220.
- ATP [cytosol] + H2O [cytosol] + Putrescine [periplasm] → ADP [cytosol] + H+ [cytosol] + Phosphate [cytosol] + Putrescine [cytosol]. Putrescine transport via ABC system (periplasm) (EC 3.6.3.31), encoded by (ECOLC_RS14725 and potG and ECOLC_RS14715 and ECOLC_RS14710) or (ECOLC_RS13300 and ECOLC_RS13305 and ECOLC_RS13310 and ECOLC_RS13315) or (ECOLC_RS11885 and ECOLC_RS11880 and ECOLC_RS11875 and ECOLC_RS11870).
- H+ [periplasm] + L-Rhamnose [periplasm] → H+ [cytosol] + L-Rhamnose [cytosol]. L-rhamnose transport via proton symport (periplasm), encoded by ECOLC_RS22145.
- Phosphoenolpyruvate [cytosol] + Sucrose [periplasm] → Pyruvate [cytosol] + Sucrose 6-phosphate [cytosol]. Sucrose transport via PEP:Pyr  (periplasm), encoded by ECOLC_RS06760 and ECOLC_RS06705 and ECOLC_RS06770 and ECOLC_RS06765.
- H+ [periplasm] + Thymine [cytosol] → H+ [cytosol] + Thymine [periplasm]. Thymine transport out via proton antiport (periplasm), no gene assigned.
- H+ [periplasm] + Thymidine [periplasm] → H+ [cytosol] + Thymidine [cytosol]. Thymidine transport in via proton symport (periplasm), encoded by ECOLC_RS06870 or ECOLC_RS03990.
- 3 H+ [periplasm] + D-tartrate [periplasm] → 3 H+ [cytosol] + D-tartrate [cytosol]. D-tartrate transport via proton symport (3 H) (periplasm), encoded by ECOLC_RS21000.
- ATP [cytosol] + H2O [cytosol] + Taurine [periplasm] → ADP [cytosol] + H+ [cytosol] + Phosphate [cytosol] + Taurine [cytosol]. Taurine transport via ABC system (periplasm) (EC 3.6.3.36), encoded by ECOLC_RS17535 and tauB and ECOLC_RS17525.
- Fused thiol:disulfide interchange protein (reduced) [cytosol] + Periplasmic disulfide isomerase/thiol-disulphide oxidase (oxidized) [periplasm] → Fused thiol:disulfide interchange protein (oxidized) [cytosol] + Periplasmic disulfide isomerase/thiol-disulphide oxidase (reduced) [periplasm]. Thiol:disulfide reductase (DsbG), encoded by dipZ and ECOLC_RS16360.
- ATP [cytosol] + H2O [cytosol] + Sulfoacetate [periplasm] → ADP [cytosol] + H+ [cytosol] + Phosphate [cytosol] + Sulfoacetate [cytosol]. Sulfoacetate transport via ABC system (periplasm), encoded by ECOLC_RS14295 and ECOLC_RS14310 and ssuC.
- H+ [periplasm] + L-Serine [periplasm] ⇌ H+ [cytosol] + L-Serine [cytosol]. L-serine reversible transport via proton symport (periplasm), encoded by ECOLC_RS04900 or ECOLC_RS03090.
- Protein disulfide isomerase II (oxidized) [periplasm] + Fused thiol:disulfide interchange protein (reduced) [cytosol] → Protein disulfide isomerase II (reduced) [periplasm] + Fused thiol:disulfide interchange protein (oxidized) [cytosol]. Thiol:disulfide reductase (DsbC), encoded by ECOLC_RS04340 and dipZ.
- Sodium [periplasm] + L-Serine [periplasm] → Sodium [cytosol] + L-Serine [cytosol]. L-serine via sodium symport (periplasm), encoded by ECOLC_RS03235.
- H+ [periplasm] + Shikimate [periplasm] → H+ [cytosol] + Shikimate [cytosol]. Shikimate transport in via proton symport (periplasm), encoded by ECOLC_RS08895.
- ATP [cytosol] + H2O [cytosol] + Thiamin [periplasm] → ADP [cytosol] + H+ [cytosol] + Phosphate [cytosol] + Thiamin [cytosol]. Thiamine transport via ABC system (periplasm), encoded by ECOLC_RS19270 and thiP and ECOLC_RS19280.
- Xanthine [periplasm] ⇌ Xanthine [cytosol]. Xanthine reversible transport (periplasm), no gene assigned.
- H+ [periplasm] + Uridine [periplasm] → H+ [cytosol] + Uridine [cytosol]. Uridine transport in via proton symport (periplasm), encoded by ECOLC_RS06870 or ECOLC_RS03990.
- ATP [cytosol] + H2O [cytosol] + L-Valine [periplasm] → ADP [cytosol] + H+ [cytosol] + Phosphate [cytosol] + L-Valine [cytosol]. L-valine transport via ABC system (periplasm), encoded by livF and livG and ECOLC_RS01380 and ECOLC_RS01360 and livM.
- H+ [periplasm] + L-Valine [periplasm] ⇌ H+ [cytosol] + L-Valine [cytosol]. L-valine reversible transport via proton symport (periplasm), encoded by ECOLC_RS17365 or (ECOLC_RS05480 and ECOLC_RS05485).
- Urea [periplasm] ⇌ Urea [cytosol]. Urea transport via facilitate diffusion (periplasm), encoded by ECOLC_RS22045.
- Phosphoenolpyruvate [cytosol] + Trehalose [periplasm] → Pyruvate [cytosol] + Alpha,alpha'-Trehalose 6-phosphate [cytosol]. Trehalose transport via PEP:Pyr PTS (periplasm) (EC 2.7.1.69), encoded by ECOLC_RS06760 and ECOLC_RS06770 and ECOLC_RS06765 and ECOLC_RS20285.
- H+ [periplasm] + L-Tyrosine [periplasm] ⇌ H+ [cytosol] + L-Tyrosine [cytosol]. L-tyrosine reversible transport via proton symport (periplasm), encoded by ECOLC_RS11700 or ECOLC_RS09285 or ECOLC_RS19045 or ECOLC_RS16520.
- H+ [periplasm] + L-Tryptophan [periplasm] ⇌ H+ [cytosol] + L-Tryptophan [cytosol]. L-tryptophan reversible transport via proton symport (periplasm), encoded by ECOLC_RS02860 or ECOLC_RS23135 or ECOLC_RS11700 or ECOLC_RS19045.
- H+ [periplasm] + Uracil [periplasm] → H+ [cytosol] + Uracil [cytosol]. Uracil transport in via proton symport (periplasm), encoded by ECOLC_RS06340.
- H+ [periplasm] + Uracil [periplasm] ⇌ H+ [cytosol] + Uracil [cytosol]. Uracil transport in via proton symport (periplasm), encoded by ECOLC_RS13910.
- ATP [cytosol] + H2O [cytosol] + D-Xylose [periplasm] → ADP [cytosol] + H+ [cytosol] + Phosphate [cytosol] + D-Xylose [cytosol]. D-xylose transport via ABC system (periplasm), encoded by ECOLC_RS00770 and ECOLC_RS00765 and ECOLC_RS00760.
- H+ [periplasm] + Xanthine [periplasm] → H+ [cytosol] + Xanthine [cytosol]. Xanthine transport in via proton symport (periplasm), encoded by ECOLC_RS00315 or ECOLC_RS04400.
- D Arabinose [periplasm] + ATP [cytosol] + H2O [cytosol] → ADP [cytosol] + D Arabinose [cytosol] + H+ [cytosol] + Phosphate [cytosol]. D-arabinose transport via ABC system (periplasm), encoded by ECOLC_RS09320 and araG and araH.
- D Arabinose [periplasm] + H+ [periplasm] ⇌ D Arabinose [cytosol] + H+ [cytosol]. D-arabinose transport via proton symport (periplasm), encoded by ECOLC_RS04665.
- D Arabinose [periplasm] + H+ [periplasm] → D Arabinose [cytosol] + H+ [cytosol]. D-arabinose transport via proton symport (periplasm), encoded by ECOLC_RS11420.
- ATP [cytosol] + H2O [cytosol] + 1,2-dioctadec-11-enoyl-sn-glycerol 3-phosphate [cytosol] → ADP [cytosol] + H+ [cytosol] + 1,2-dioctadec-11-enoyl-sn-glycerol 3-phosphate [periplasm] + Phosphate [cytosol]. Phosphatidate transport via ABC system (n-C18:1, periplasm), encoded by ECOLC_RS14410.
- ATP [cytosol] + H2O [cytosol] + Phosphatidylethanolamine (didodecanoyl, n-C12:0) [cytosol] → ADP [cytosol] + H+ [cytosol] + Phosphatidylethanolamine (didodecanoyl, n-C12:0) [periplasm] + Phosphate [cytosol]. Phosphatidylethanolamine transport via ABC system (n-C12:0, periplasm), encoded by ECOLC_RS14410.
- ATP [cytosol] + H2O [cytosol] + Phosphatidylethanolamine (ditetradecanoyl, n-C14:0) [cytosol] → ADP [cytosol] + H+ [cytosol] + Phosphatidylethanolamine (ditetradecanoyl, n-C14:0) [periplasm] + Phosphate [cytosol]. Phosphatidylethanolamine transport via ABC system (n-C14:0, periplasm), encoded by ECOLC_RS14410.
- ATP [cytosol] + H2O [cytosol] + Phosphatidylethanolamine (ditetradec-7-enoyl, n-C14:1) [cytosol] → ADP [cytosol] + H+ [cytosol] + Phosphatidylethanolamine (ditetradec-7-enoyl, n-C14:1) [periplasm] + Phosphate [cytosol]. Phosphatidylethanolamine transport via ABC system (n-C14:1, periplasm), encoded by ECOLC_RS14410.
- ATP [cytosol] + H2O [cytosol] + Phosphatidylethanolamine (dihexadecanoyl, n-C16:0) [cytosol] → ADP [cytosol] + H+ [cytosol] + Phosphatidylethanolamine (dihexadecanoyl, n-C16:0) [periplasm] + Phosphate [cytosol]. Phosphatidylethanolamine transport via ABC system (n-C16:0, periplasm), encoded by ECOLC_RS14410.
- ATP [cytosol] + H2O [cytosol] + Phosphatidylethanolamine (dihexadec-9enoyl, n-C16:1) [cytosol] → ADP [cytosol] + H+ [cytosol] + Phosphatidylethanolamine (dihexadec-9enoyl, n-C16:1) [periplasm] + Phosphate [cytosol]. Phosphatidylethanolamine transport via ABC system (n-C16:1, periplasm), encoded by ECOLC_RS14410.
- ATP [cytosol] + H2O [cytosol] + Phosphatidylethanolamine (dioctadecanoyl, n-C18:0) [cytosol] → ADP [cytosol] + H+ [cytosol] + Phosphatidylethanolamine (dioctadecanoyl, n-C18:0) [periplasm] + Phosphate [cytosol]. Phosphatidylethanolamine transport via ABC system (n-C18:0, periplasm), encoded by ECOLC_RS14410.
- ATP [cytosol] + H2O [cytosol] + Phosphatidylethanolamine (dioctadec-11-enoyl, n-C18:1) [cytosol] → ADP [cytosol] + H+ [cytosol] + Phosphatidylethanolamine (dioctadec-11-enoyl, n-C18:1) [periplasm] + Phosphate [cytosol]. Phosphatidylethanolamine transport via ABC system (n-C18:1, periplasm), encoded by ECOLC_RS14410.
- ATP [cytosol] + H2O [cytosol] + Phosphatidylglycerol (didodecanoyl, n-C12:0) [cytosol] → ADP [cytosol] + H+ [cytosol] + Phosphatidylglycerol (didodecanoyl, n-C12:0) [periplasm] + Phosphate [cytosol]. Phosphatidylglycerol transport via ABC system (n-C12:0, periplasm), encoded by ECOLC_RS14410.
- ATP [cytosol] + H2O [cytosol] + Phosphatidylglycerol (ditetradecanoyl, n-C14:0) [cytosol] → ADP [cytosol] + H+ [cytosol] + Phosphatidylglycerol (ditetradecanoyl, n-C14:0) [periplasm] + Phosphate [cytosol]. Phosphatidylglycerol transport via ABC system (n-C14:0, periplasm), encoded by ECOLC_RS14410.
- ATP [cytosol] + H2O [cytosol] + Phosphatidylglycerol (ditetradec-7-enoyl, n-C14:1) [cytosol] → ADP [cytosol] + H+ [cytosol] + Phosphatidylglycerol (ditetradec-7-enoyl, n-C14:1) [periplasm] + Phosphate [cytosol]. Phosphatidylglycerol transport via ABC system (n-C14:1, periplasm), encoded by ECOLC_RS14410.
- ATP [cytosol] + H2O [cytosol] + Phosphatidylglycerol (dihexadecanoyl, n-C16:0) [cytosol] → ADP [cytosol] + H+ [cytosol] + Phosphatidylglycerol (dihexadecanoyl, n-C16:0) [periplasm] + Phosphate [cytosol]. Phosphatidylglycerol transport via ABC system (n-C16:0, periplasm), encoded by ECOLC_RS14410.
- ATP [cytosol] + H2O [cytosol] + Phosphatidylglycerol (dihexadec-9-enoyl, n-C16:1) [cytosol] → ADP [cytosol] + H+ [cytosol] + Phosphatidylglycerol (dihexadec-9-enoyl, n-C16:1) [periplasm] + Phosphate [cytosol]. Phosphatidylglycerol transport via ABC system (n-C16:1, periplasm), encoded by ECOLC_RS14410.
- ATP [cytosol] + H2O [cytosol] + Phosphatidylglycerol (dioctadecanoyl, n-C18:0) [cytosol] → ADP [cytosol] + H+ [cytosol] + Phosphatidylglycerol (dioctadecanoyl, n-C18:0) [periplasm] + Phosphate [cytosol]. Phosphatidylglycerol transport via ABC system (n-C18:0, periplasm), encoded by ECOLC_RS14410.
- ATP [cytosol] + H2O [cytosol] + Phosphatidylglycerol (dioctadec-11-enoyl, n-C18:1) [cytosol] → ADP [cytosol] + H+ [cytosol] + Phosphatidylglycerol (dioctadec-11-enoyl, n-C18:1) [periplasm] + Phosphate [cytosol]. Phosphatidylglycerol transport via ABC system (n-C18:1, periplasm), encoded by ECOLC_RS14410.
- ATP [cytosol] + H2O [cytosol] + Phosphatidylglycerophosphate (didodecanoyl, n-C12:0) [cytosol] → ADP [cytosol] + H+ [cytosol] + Phosphatidylglycerophosphate (didodecanoyl, n-C12:0) [periplasm] + Phosphate [cytosol]. Phosphatidylglycerophosphate transport via ABC system (n-C12:0, periplasm), encoded by ECOLC_RS14410.
- ATP [cytosol] + H2O [cytosol] + Phosphatidylglycerophosphate (ditetradecanoyl, n-C14:0) [cytosol] → ADP [cytosol] + H+ [cytosol] + Phosphatidylglycerophosphate (ditetradecanoyl, n-C14:0) [periplasm] + Phosphate [cytosol]. Phosphatidylglycerophosphate transport via ABC system (n-C14:0, periplasm), encoded by ECOLC_RS14410.
- ATP [cytosol] + H2O [cytosol] + Phosphatidylglycerophosphate (ditetradec-7-enoyl, n-C14:1) [cytosol] → ADP [cytosol] + H+ [cytosol] + Phosphatidylglycerophosphate (ditetradec-7-enoyl, n-C14:1) [periplasm] + Phosphate [cytosol]. Phosphatidylglycerophosphate transport via ABC system (n-C14:1, periplasm), encoded by ECOLC_RS14410.
- ATP [cytosol] + H2O [cytosol] + Phosphatidylglycerophosphate (dihexadecanoyl, n-C16:0) [cytosol] → ADP [cytosol] + H+ [cytosol] + Phosphatidylglycerophosphate (dihexadecanoyl, n-C16:0) [periplasm] + Phosphate [cytosol]. Phosphatidylglycerophosphate transport via ABC system (n-C16:0, periplasm), encoded by ECOLC_RS14410.
- ATP [cytosol] + H2O [cytosol] + Phosphatidylglycerophosphate (dihexadec-9-enoyl, n-C16:1) [cytosol] → ADP [cytosol] + H+ [cytosol] + Phosphatidylglycerophosphate (dihexadec-9-enoyl, n-C16:1) [periplasm] + Phosphate [cytosol]. Phosphatidylglycerophosphate transport via ABC system (n-C16:1, periplasm), encoded by ECOLC_RS14410.
- ATP [cytosol] + H2O [cytosol] + Phosphatidylglycerophosphate (dioctadecanoyl, n-C18:0) [cytosol] → ADP [cytosol] + H+ [cytosol] + Phosphatidylglycerophosphate (dioctadecanoyl, n-C18:0) [periplasm] + Phosphate [cytosol]. Phosphatidylglycerophosphate transport via ABC system (n-C18:0, periplasm), encoded by ECOLC_RS14410.
- ATP [cytosol] + H2O [cytosol] + Phosphatidylglycerophosphate (dioctadec-11-enoyl, n-C18:1) [cytosol] → ADP [cytosol] + H+ [cytosol] + Phosphatidylglycerophosphate (dioctadec-11-enoyl, n-C18:1) [periplasm] + Phosphate [cytosol]. Phosphatidylglycerophosphate transport via ABC system (n-C18:1, periplasm), encoded by ECOLC_RS14410.
- ATP [cytosol] + Crotonobetaine [periplasm] + H2O [cytosol] → ADP [cytosol] + Crotonobetaine [cytosol] + H+ [cytosol] + Phosphate [cytosol]. Crotonobetaine transport via ABC system (periplasm), encoded by ECOLC_RS05505 and ECOLC_RS05500 and ECOLC_RS05495.
- Crotonobetaine [periplasm] + H+ [periplasm] ⇌ Crotonobetaine [cytosol] + H+ [cytosol]. Cronobetaine outward transport (H+ antiport), encoded by ECOLC_RS21070.
- ATP [cytosol] + L-Carnitine [periplasm] + H2O [cytosol] → ADP [cytosol] + L-Carnitine [cytosol] + H+ [cytosol] + Phosphate [cytosol]. L-carnitine transport via ABC system (periplasm), encoded by ECOLC_RS05505 and ECOLC_RS05500 and ECOLC_RS05495.
- L-Carnitine [periplasm] + H+ [periplasm] ⇌ L-Carnitine [cytosol] + H+ [cytosol]. L-carnitine outward transport (H+ antiport), encoded by ECOLC_RS21070.
- L-Carnitine [periplasm] + Gamma-butyrobetaine [cytosol] → L-Carnitine [cytosol] + Gamma-butyrobetaine [periplasm]. Carnitine/butyrobetaine antiporter (periplasm), encoded by ECOLC_RS19400.
- Cytosine [periplasm] + H+ [periplasm] → Cytosine [cytosol] + H+ [cytosol]. Cytosine transport in via proton symport (periplasm), encoded by ECOLC_RS17665.
- ATP [cytosol] + H2O [cytosol] + L-Leucine [periplasm] → ADP [cytosol] + H+ [cytosol] + L-Leucine [cytosol] + Phosphate [cytosol]. L-leucine transport via ABC system (periplasm), encoded by (livF and livG and ECOLC_RS01380 and ECOLC_RS01360 and livM) or (livF and livG and ECOLC_RS01380 and ECOLC_RS01375 and livM).
- H+ [periplasm] + D-Xylose [periplasm] → H+ [cytosol] + D-Xylose [cytosol]. D-xylose transport in via proton symport (periplasm), encoded by ECOLC_RS21490.
- ATP [cytosol] + Choline [periplasm] + H2O [cytosol] → ADP [cytosol] + Choline [cytosol] + H+ [cytosol] + Phosphate [cytosol]. Choline transport via ABC system (periplasm), encoded by ECOLC_RS08135 and ECOLC_RS08130 and ECOLC_RS08125 and ECOLC_RS08120.
- Choline [periplasm] + H+ [periplasm] → Choline [cytosol] + H+ [cytosol]. Choline transport via proton symport (periplasm), encoded by ECOLC_RS17775 or ECOLC_RS09850.
- ATP [cytosol] + H2O [cytosol] + Maltose [periplasm] → ADP [cytosol] + H+ [cytosol] + Maltose [cytosol] + Phosphate [cytosol]. Maltose transport via ABC system (periplasm) (EC 3.6.3.19), encoded by ECOLC_RS21475 and ECOLC_RS21480 and malG and ECOLC_RS21465.
- 2-Acyl-sn-glycero-3-phosphoglycerol (n-C18:1) [periplasm] → 2-Acyl-sn-glycero-3-phosphoglycerol (n-C18:1) [cytosol]. 2-Acyl-sn-glycero-3-phosphoglycerol (n-C18:1) transporter via facilitated diffusion (periplasm), encoded by ECOLC_RS04695.
- D-Mannitol [periplasm] + Phosphoenolpyruvate [cytosol] → D-Mannitol 1-phosphate [cytosol] + Pyruvate [cytosol]. Mannitol transport via PEP:Pyr PTS (periplasm), encoded by ECOLC_RS00590 and ECOLC_RS06770 and ECOLC_RS06765.
- H+ [periplasm] + L-Lyxose [periplasm] → H+ [cytosol] + L-Lyxose [cytosol]. L-Lyxose transport via proton symport (periplasm), encoded by ECOLC_RS22145.
- 2(alpha-D-Mannosyl)-D-glycerate [periplasm] + Phosphoenolpyruvate [cytosol] → 2(alpha-D-Mannosyl-6-phosphate)-D-glycerate [cytosol] + Pyruvate [cytosol]. 2-O-alpha-mannosyl-D-glycerate transport via PEP:Pyr PTS (periplasm), encoded by ECOLC_RS15715 and ECOLC_RS06770 and ECOLC_RS06765.
- Citrate [cytosol] + H+ [periplasm] → Citrate [periplasm] + H+ [cytosol]. Citrate transport out via proton antiport (periplasm), no gene assigned.
- Citrate [periplasm] + Succinate [cytosol] → Citrate [cytosol] + Succinate [periplasm]. Citrate transport via succinate antiport (periplasm), encoded by ECOLC_RS16320.
- 2 H+ [periplasm] + Succinate [periplasm] → 2 H+ [cytosol] + Succinate [cytosol]. Succinate transport via proton symport (2 H) (periplasm), encoded by ECOLC_RS00990.
- H+ [periplasm] + Succinate [cytosol] → H+ [cytosol] + Succinate [periplasm]. Succinate transport out via proton antiport (periplasm), no gene assigned.
- 3 H+ [periplasm] + Succinate [periplasm] → 3 H+ [cytosol] + Succinate [cytosol]. Succintate transport via proton symport (3 H) (periplasm), encoded by ECOLC_RS21000 or ECOLC_RS20830.
- L-Aspartate [periplasm] + Succinate [cytosol] → L-Aspartate [cytosol] + Succinate [periplasm]. Succinate:aspartate antiporter (periplasm), encoded by ECOLC_RS20830 or ECOLC_RS21000 or ECOLC_RS16275. Closed in the default model.
- Succinate [cytosol] + L-tartrate [periplasm] ⇌ Succinate [periplasm] + L-tartrate [cytosol]. Tartrate/succinate antiporter (periplasm), encoded by ECOLC_RS03370.
- Succinate [cytosol] + D-tartrate [periplasm] → Succinate [periplasm] + D-tartrate [cytosol]. Succinate:D-tartrate antiporter (periplasm), encoded by ECOLC_RS21000. Closed in the default model.
- L-Malate [periplasm] + Succinate [cytosol] → L-Malate [cytosol] + Succinate [periplasm]. Succinate:malate antiporter (periplasm), encoded by ECOLC_RS20830 or ECOLC_RS21000 or ECOLC_RS16275. Closed in the default model.
- H+ [periplasm] + L-Malate [cytosol] → H+ [cytosol] + L-Malate [periplasm]. L-malate transport out via proton antiport (periplasm), no gene assigned.
- 2 H+ [periplasm] + L-Malate [periplasm] → 2 H+ [cytosol] + L-Malate [cytosol]. Malate transport via proton symport (2 H) (periplasm), encoded by ECOLC_RS00990.
- 3 H+ [periplasm] + L-Malate [periplasm] → 3 H+ [cytosol] + L-Malate [cytosol]. Malate transport via proton symport (3 H) (periplasm), encoded by ECOLC_RS21000 or ECOLC_RS20830.
- Fumarate [periplasm] + Succinate [cytosol] → Fumarate [cytosol] + Succinate [periplasm]. Succinate:fumarate antiporter (periplasm), encoded by ECOLC_RS21000 or ECOLC_RS16275 or ECOLC_RS20830. Closed in the default model.
- L-Arabinose [periplasm] + ATP [cytosol] + H2O [cytosol] → ADP [cytosol] + L-Arabinose [cytosol] + H+ [cytosol] + Phosphate [cytosol]. L-arabinose transport via ABC system (periplasm) (EC 3.6.3.17), encoded by ECOLC_RS09320 and araG and araH.
- L-Arabinose [periplasm] + H+ [periplasm] ⇌ L-Arabinose [cytosol] + H+ [cytosol]. L-arabinose transport via proton symport (periplasm), encoded by ECOLC_RS04665.
- L-Arabinose [cytosol] + H+ [periplasm] → L-Arabinose [periplasm] + H+ [cytosol]. L-arabinose transport via proton antiport (periplasm), encoded by ECOLC_RS11420.
- 1,5-Diaminopentane [cytosol] + H+ [periplasm] + L-Lysine [periplasm] → 1,5-Diaminopentane [periplasm] + H+ [cytosol] + L-Lysine [cytosol]. Lysine/Cadaverine antiporter (periplasm), encoded by cadB.
- H+ [periplasm] + L-Lysine [cytosol] → H+ [cytosol] + L-Lysine [periplasm]. L-lysine transport out via proton antiport (cytoplasm to periplasm), encoded by ECOLC_RS04195.
- ATP [cytosol] + H2O [cytosol] + L-Lysine [periplasm] → ADP [cytosol] + H+ [cytosol] + L-Lysine [cytosol] + Phosphate [cytosol]. L-lysine transport via ABC system (periplasm) (EC 3.6.3.21), encoded by ECOLC_RS07210 and ECOLC_RS07225 and ECOLC_RS07230 and ECOLC_RS07220.
- H+ [periplasm] + L-Lysine [periplasm] → H+ [cytosol] + L-Lysine [cytosol]. L-lysine transport in via proton symport (periplasm), encoded by ECOLC_RS07985.
- ATP [cytosol] + L-Cysteine [periplasm] + H2O [cytosol] → ADP [cytosol] + L-Cysteine [cytosol] + H+ [cytosol] + Phosphate [cytosol]. L-cysteine uptake via ABC system (periplasm) (EC 3.6.3.21), no gene assigned.
- L-Cysteine [cytosol] → L-Cysteine [periplasm]. L-cysteine export via facilitated transport, encoded by ECOLC_RS05905 or ECOLC_RS11395.
- ATP [cytosol] + L-Cysteine [cytosol] + H2O [cytosol] → ADP [cytosol] + L-Cysteine [periplasm] + H+ [cytosol] + Phosphate [cytosol]. L-cysteine export via ABC system (cytoplasm to periplasm) (EC 3.6.3.21), encoded by ECOLC_RS14550 and ECOLC_RS14545.
- ATP [cytosol] + Reduced glutathione [cytosol] + H2O [cytosol] → ADP [cytosol] + Reduced glutathione [periplasm] + H+ [cytosol] + Phosphate [cytosol]. Glutathione export via ABC system (cytoplasm to periplasm), encoded by ECOLC_RS14550 and ECOLC_RS14545.
- ATP [cytosol] + Reduced glutathione [periplasm] + H2O [cytosol] → ADP [cytosol] + Reduced glutathione [cytosol] + H+ [cytosol] + Phosphate [cytosol]. Reduced glutathione via ABC system (periplasm), encoded by ECOLC_RS15100 and ECOLC_RS15095 and ECOLC_RS15090 and ECOLC_RS15085.
- H+ [cytosol] + Indole [cytosol] → H+ [periplasm] + Indole [periplasm]. Indole transport via proton symport, irreversible (periplasm), encoded by (ECOLC_RS02355 and ECOLC_RS02350) and ECOLC_RS03520.
- H+ [periplasm] + Indole [periplasm] ⇌ H+ [cytosol] + Indole [cytosol]. Indole transport via proton symport, reversible (periplasm), encoded by ECOLC_RS02860.
- Formate [periplasm] + H+ [periplasm] → Formate [cytosol] + H+ [cytosol]. Formate transport via proton symport (uptake only, periplasm), encoded by ECOLC_RS14460 or ECOLC_RS06365.
- Formate [cytosol] → Formate [periplasm]. Formate transport via diffusion (cytoplasm to periplasm), encoded by ECOLC_RS14460 or ECOLC_RS06365.
- H+ [periplasm] + Lactose [cytosol] → H+ [cytosol] + Lactose [periplasm]. Lactose transport via proton aniport (periplasm), encoded by ECOLC_RS07915 or ECOLC_RS19255 or ECOLC_RS11420.
- H+ [periplasm] + Lactose [periplasm] ⇌ H+ [cytosol] + Lactose [cytosol]. Lactose transport via proton symport (periplasm), encoded by lacY.
- H+ [periplasm] + Melibiose [cytosol] → H+ [cytosol] + Melibiose [periplasm]. Melibiose transport in via antiport (periplasm), encoded by ECOLC_RS11420.
- H+ [periplasm] + Melibiose [periplasm] → H+ [cytosol] + Melibiose [cytosol]. Melibiose transport in via symport (periplasm), encoded by ECOLC_RS21015.
- ATP [cytosol] + H2O [cytosol] + Spermidine [periplasm] → ADP [cytosol] + H+ [cytosol] + Phosphate [cytosol] + Spermidine [cytosol]. Spermidine transport via ABC system (periplasm) (EC 3.6.3.31), encoded by (ECOLC_RS13300 and ECOLC_RS13305 and ECOLC_RS13310 and ECOLC_RS13315) or (ECOLC_RS11885 and ECOLC_RS11880 and ECOLC_RS11875 and ECOLC_RS11870).
- H+ [periplasm] + Spermidine [cytosol] → H+ [cytosol] + Spermidine [periplasm]. Spermidine transport out via proton antiport (periplasm), encoded by ECOLC_RS10905 and ECOLC_RS10900.
- ATP [cytosol] + H2O [cytosol] + L-Threonine [periplasm] → ADP [cytosol] + H+ [cytosol] + Phosphate [cytosol] + L-Threonine [cytosol]. L-threonine transport via ABC system (periplasm), encoded by livF and livG and ECOLC_RS01380 and ECOLC_RS01360 and livM.
- H+ [periplasm] + L-Threonine [periplasm] ⇌ H+ [cytosol] + L-Threonine [cytosol]. L-threonine reversible transport via proton symport (periplasm), encoded by ECOLC_RS03090.
- H+ [periplasm] + L-Threonine [cytosol] → H+ [cytosol] + L-Threonine [periplasm]. L-threonine efflux transport via proton antiport (periplasm), encoded by ECOLC_RS15185 or ECOLC_RS22570.
- Sodium [periplasm] + L-Threonine [periplasm] → Sodium [cytosol] + L-Threonine [cytosol]. L-threonine  via sodium symport (periplasm), encoded by ECOLC_RS03235.
- ATP [cytosol] + D-Carnitine [periplasm] + H2O [cytosol] → ADP [cytosol] + D-Carnitine [cytosol] + H+ [cytosol] + Phosphate [cytosol]. D-carnitine transport via ABC system (periplasm), encoded by ECOLC_RS05505 and ECOLC_RS05500 and ECOLC_RS05495.
- D-Carnitine [periplasm] + H+ [periplasm] ⇌ D-Carnitine [cytosol] + H+ [cytosol]. D-carnitine outward transport (H+ antiport), encoded by ECOLC_RS21070.
- D-Carnitine [cytosol] + L-Carnitine [periplasm] → D-Carnitine [periplasm] + L-Carnitine [cytosol]. L-carnitine/D-carnitine antiporter (periplasm), encoded by ECOLC_RS19400.

Subsystem: Transport, Inner Membrane